platycodin D3
Homo sapiens, Comparative Toxicogenomics Database, MeSH C431483

Interactions in context:
- platycodin D3 inhibits the reaction [Tetradecanoylphorbol Acetate results in increased expression of MUC5AC mRNA] (PMID 25590691)
